Type: synthetic organic

Targets:
1. α2C-adrenoceptor [ADRA2C] (antagonist; pKi 8.9; human; PMID 23718812)
2. α2C-adrenoceptor [ADRA2C] (antagonist; pKB 9.8; human; PMID 23718812)

Ligand: ORM-10921